RNA-Binding Protein, ZFP36L2, Influences Ovulation and Oocyte Maturation
The RNA-Binding Protein, ZFP36L2, Influences Ovulation and Oocyte Maturation. Christopher B. Ball, et al. PLoS One. 2014;9(5):e97324. PMC4022657, Figure 7

The binding of LH to LHR activates the cAMP/PKA pathway, which through an unidentified mechanism favors ZFP36L2 binding to LHR mRNA. ZFP36L2 binds specifically to one ARE, located at the 3′UTR of LHR mRNA, promoting degradation of this transcript; thus generating a negative feedback response to LH response.
